Ortholog: small integral membrane protein 2
KEGG ortholog K28710
Symbol: SMIM2
